Relations of Homo sapiens PRKAR1B in INOH, through Pathway Commons
Pathway Commons derived these pairs by rule from the database's reactions. Any PMIDs belong to those reactions, and may not test the pair. Where INOH names a whole class, such as kinases, every member is listed, tested or not.

PRKAR1B changes the state of AKT1 [PMID 13678960, 15996891, 16303314]; AKT2 [PMID 13678960, 15996891, 16303314]; AKT3 [PMID 13678960, 15996891, 16303314].
PRKAR1B controls phosphorylation of AKT1 [PMID 15996891, 16303314]; AKT2 [PMID 15996891, 16303314]; AKT3 [PMID 15996891, 16303314].